Pathway figure: Emerging Therapeutic Landscape of Peripheral T-Cell Lymphomas Based on Advances in Biology: Current Status and Future Directions
Paper: Emerging Therapeutic Landscape of Peripheral T-Cell Lymphomas Based on Advances in Biology: Current Status and Future Directions. Maliha Khan, et al. Cancers (Basel). 2021 Nov;13(22):5627. PMC8616039, F1
Candidate Homo sapiens genes, from OCR of the figure and alias matching: ALK, MTOR, CCR4

Caption: Mechanisms of peripheral T-cell lymphoma development and agents used for targeted therapies. Multiple mechanisms are responsible for the development and proliferation of different subtypes of PTCL, including signaling pathway deregulation, epigenetic dysregulation, tumor microenvironment signals, and virus-mediated oncogenesis. Not all of these mechanisms are involved in the pathogenesis of each PTCL subtype. Some potential therapeutic targets and agents targeting them are also shown.
